# exopolysaccharide,lipopolysaccharide biosynthesis locus of Nitrosospira multiformis (PUL0270)

Experimentally studied polysaccharide utilization locus (dbCAN-PUL).
Substrate: exopolysaccharide,lipopolysaccharide
Direction: biosynthesis
Organism: Nitrosospira multiformis
Genome: NC_007614.1, 2877278-2897903
Loci: Nmul_A2530-Nmul_A2515
Evidence: comparative genomics
PMID: 18390676
CAZyme families: GT4,CE0|CE4
Paper: Complete genome sequence of Nitrosospira multiformis, an ammonia-oxidizing bacterium from the soil environment. 18390676, Appl Environ Microbiol. 2008 Jun;74(11):3559-72. doi: 10.1128/AEM.02722-07. Epub 2008 Apr 4.

The complete genome of the ammonia-oxidizing bacterium Nitrosospira multiformis (ATCC 25196(T)) consists of a circular chromosome and three small plasmids totaling 3,234,309 bp and encoding 2,827 putative proteins. Of the 2,827 putative proteins, 2,026 proteins have predicted functions and 801 are without conserved functional domains, yet 747 of these have similarity to other predicted proteins in databases. Gene homologs from Nitrosomonas europaea and Nitrosomonas eutropha were the best match for 42% of the predicted genes in N. multiformis. The N. multiformis genome contains three nearly identical copies of amo and hao gene clusters as large repeats. The features of N. multiformis that distinguish it from N. europaea include the presence of gene clusters encoding urease and hydrogenase, a ribulose-bisphosphate carboxylase/oxygenase-encoding operon of distinctive structure and phylogeny, and a relatively small complement of genes related to Fe acquisition. Systems for synthesis of a pyoverdine-like siderophore and for acyl-homoserine lactone were unique to N. multiformis among the sequenced genomes of ammonia-oxidizing bacteria. Gene clusters encoding proteins associated with outer membrane and cell envelope functions, including transporters, porins, exopolysaccharide synthesis, capsule formation, and protein sorting/export, were abundant. Numerous sensory transduction and response regulator gene systems directed toward sensing of the extracellular environment are described. Gene clusters for glycogen, polyphosphate, and cyanophycin storage and utilization were identified, providing mechanisms for meeting energy requirements under substrate-limited conditions. The genome of N. multiformis encodes the core pathways for chemolithoautotrophy along with adaptations for surface growth and survival in soil environments.

Genes in order:

NMUL_RS13110, 1-1842 (-)
NMUL_RS13115, 1890-2585 (-)
NMUL_RS13120, 2774-3715 (-)
NMUL_RS13125, 3712-4674 (-)
NMUL_RS13130, 4815-6758 (-)
NMUL_RS13135, 6779-7984 (-): transporter, TC 2.A.38.4.5
NMUL_RS13140 (xrtA), 7968-9557 (-)
NMUL_RS13145, 9612-10817 (-): CAZyme, GT4
NMUL_RS13150, 10822-11907 (-)
NMUL_RS13155, 11904-12722 (-): CAZyme, CE0 + CE4
NMUL_RS13160, 12875-13879 (-): transporter, TC 9.B.42.1.1
NMUL_RS13165, 13893-15479 (-): transporter, TC 1.B.66.5.1
NMUL_RS13175, 16664-18196 (-)
NMUL_RS13180, 18535-19161 (-): transporter, TC 1.B.18.3.5
NMUL_RS13185 (queG), 19511-20626 (-)